abietic acid biosynthesis (MetaCyc pathway)

12 reactions in ModelSEED biochemistry, ordered through shared intermediates.

1. Copalyl diphosphate => PPi + Abietadiene
  Copalyl-diphosphate diphosphate-lyase (cyclizing), rxn04175; EC 4.2.3.18
2. Abietadiene => Abietol
  Abietadiene,NADPH:oxygen oxidoreductase (18-hydroxylating), rxn04224; EC 1.14.13.108
3. NADPH + O2 + H+ + Abietol => H2O + NADP + abietadiene-diol
  abietadienol,NADPH:oxygen oxidoreductase (18-hydroxylating), rxn24967
4. abietadiene-diol <=> H2O + Abietal
  abietadiene-diol hydrolase, rxn24968
5. Abietal => Abietate
  Abietadienal:NAD+ oxidoreductase, rxn04230; EC 1.2.1.74
6. Geranylgeranyl diphosphate => Copalyl diphosphate
  (+)-Copalyl-diphosphate lyase (decyclizing), rxn15607; EC 5.5.1.12
7. Copalyl diphosphate => PPi + Abietadiene
  Copalyl-diphosphate diphosphate-lyase (cyclizing), rxn39682; EC 4.2.3.18
8. O2 + Abietadiene + Reduced flavin <=> H2O + H+ + Abietol + Flavin
  unnamed reaction, rxn47328; EC 1.14.14.144
9. O2 + Abietol + Reduced flavin <=> H2O + H+ + Flavin + abietadiene-diol
  abietadienol,NADPH:oxygen oxidoreductase (18-hydroxylating), rxn40787
10. NADPH + O2 + Abietal => H2O + NADP + Abietate
  RXN-8510.c, rxn24969; EC 1.14.13.-
11. H2O + NAD + Abietal => NADH + 2 H+ + Abietate
  Abietadienal:NAD+ oxidoreductase, rxn39690; EC 1.2.1.74; dG'0 -8.6 +/- 0.4 kcal/mol (eQuilibrator)
12. O2 + Abietal + Reduced flavin <=> H2O + 2 H+ + Abietate + Flavin
  unnamed reaction, rxn44228

Classes: Resin Acid Biosynthesis; Diterpenoid Biosynthesis; Terpenoid Biosynthesis; Secondary Metabolite Biosynthesis

Contained in: superpathway of diterpene resin acids biosynthesis